Sulfate assimilation pathway
Organism: Saccharomyces cerevisiae. WikiPathways WP579.
Classified as: sulfate assimilation pathway; classic metabolic pathway

In yeast, the sulfate assimilation pathway consists of sulfates uptake via Sul1p and Sul2p, activation to adenylate compounds, reduction to sulfide, and subsequent incorporation into carbon chains. The importance of activating sulfate to adenylyl sulfate (APS) and phosphoadenylyl sulfate (PAPS) stems from the fact that physiological reducing agents (e.g. NADPH, NADH) are not large enough in E0' to reduce sulfate directly. Adenylation lowers sulfate's electropotential, enabling cells to circumvent what would otherwise be an endergonic reaction. After its conversion to PAPS, sulfate is reduced to sulfite by PAPS reductase (Met16p) and again to sulfide by sulfite reductase (Met5p and Met10p). The subsequent incorporation of sulfide into a carbon chain varies by organism; in S. cerevisiae, sulfide can react with O-acetylhomoserine via Met17p to form homocysteine, the major intermediate in the biosynthesis and interconversion of methionine and cysteine.

Source: yeastgenome.org

How the pathway is wired:
- sulfate + (ATP, H⁺) is converted to adenosine 5'-phosphosulfate + diphosphate (catalysed by MET3)
- adenosine 5'-phosphosulfate + ATP is converted to 3'-phosphoadenylyl-sulfate + (ADP, H⁺) (catalysed by MET14)
- 3'-phosphoadenylyl-sulfate + reduced thioredoxin is converted to sulfite + oxidized thioredoxin (adenosine 3'5'-bisphosphate, H⁺) (catalysed by MET16)
- sulfite + (NADPH, H⁺) is converted to hydrogen sulfide + (NADP+, H₂O) (catalysed by (MET10, MET5))
- hydrogen sulfide leads to [L-homocysteine biosynthesis]

Members (5): MET14, MET3, MET16, MET10, MET5

Compounds: ADP (CAS 58-64-0), NADPH (CAS 53-57-6), sulfate (ChEBI 16189), ATP (CAS 1927-31-7), adenosine 3'5'-bisphosphate (CAS 3805-37-6), diphosphate (ChEBI 29888), NADP+ (ChEBI 58349), sulfite (ChEBI 17359), 3'-phosphoadenylyl-sulfate (ChEBI 58339), adenosine 5'-phosphosulfate (ChEBI 58243), H⁺ (ChEBI 15378), hydrogen sulfide (ChEBI 16136), H₂O (ChEBI 15377)

Linked pathways: L-homocysteine biosynthesis
References:
- sulfate assimilation pathway YeastPathways. URL https://pathway.yeastgenome.org/YEAST/NEW-IMAGE?type=NIL&object=PWY-781
- Ljungdahl PO et al. (2012) Regulation of amino acid, nucleotide, and phosphate metabolism in Saccharomyces cerevisiae. Genetics. PMID 22419079
- Mendoza-Cózatl D et al. (2005) Sulfur assimilation and glutathione metabolism under cadmium stress in yeast, protists and plants. FEMS Microbiol Rev. PMID 16102596
- Thomas D et al. (1997) Metabolism of sulfur amino acids in Saccharomyces cerevisiae. Microbiol Mol Biol Rev. PMID 9409150